MNXR143467: D-phenylalanine:2-oxoglutarate aminotransferase

Reaction: 2-oxoglutarate + D-phenylalanine = D-glutamate + 3-phenylpyruvate
Mass and charge balanced.
Compounds:
- 2-oxoglutarate (MNXM1368744; chebi:16810), C5H4O5, charge -2, SMILES O=C([O-])CCC(=O)C(=O)[O-]
- D-phenylalanine (MNXM2365; chebi:57981), C9H11NO2, charge 0, SMILES [NH3+][C@H](CC1=CC=CC=C1)C(=O)[O-]
- D-glutamate (MNXM331; chebi:29986), C5H8NO4, charge -1, SMILES [NH3+][C@H](CCC(=O)[O-])C(=O)[O-]
- 3-phenylpyruvate (MNXM730221; chebi:18005), C9H7O3, charge -1, SMILES O=C([O-])C(=O)CC1=CC=CC=C1
EC numbers: 2.6.1.21 (D-amino-acid transaminase)

The same reaction in each source database:
- KEGG R01582 (D-phenylalanine:2-oxoglutarate aminotransferase): D-Phenylalanine + 2-Oxoglutarate <=> Phenylpyruvate + D-Glutamate
- ModelSEED rxn01156 (D-Phenylalanine:2-oxoglutarate aminotransferase; R01582): 2-Oxoglutarate + D-Phenylalanine = Phenylpyruvate + D-Glutamate
